One subsystem of iCN718, a genome-scale metabolic model of Acinetobacter baumannii AYE: 41 reactions and 28 genes.

1. 5'-nucleotidase (AMP), EC 3.1.3.5
   AMP C10H12N5O7P + H2O => Adenosine + Phosphate  (cytosol)
   Genes: ABAYE_RS05690 or ABAYE_RS09695

2. Adenosine deaminase, EC 3.5.4.4
   Adenosine + H2O + H+ => Inosine + Ammonium  (cytosol)
   Genes: ABAYE_RS13035 or ABAYE_RS15440

3. Nucleoside-diphosphate kinase (ATP:GDP), EC 2.7.4.6
   ATP C10H12N5O13P3 + GDP C10H12N5O11P2 <=> ADP C10H12N5O10P2 + GTP C10H12N5O14P3  (cytosol)
   Genes: ABAYE_RS16260

4. Nucleoside diphosphate kinase  ATPIDP, EC 2.7.4.6
   ATP C10H12N5O13P3 + IDP C10H11N4O11P2 <=> ADP C10H12N5O10P2 + ITP C10H11N4O14P3  (cytosol)
   Genes: ABAYE_RS16260

5. Nucleoside triphosphate pyrophosphorylase (itp), EC 3.6.1.8, 3.6.1.-, 3.6.1.9
   H2O + ITP C10H11N4O14P3 => H+ + IMP + Diphosphate  (cytosol)
   Genes: ABAYE_RS15855

6. 5'-nucleotidase (IMP), EC 3.1.3.5, 3.1.3.99
   H2O + IMP => Inosine + Phosphate  (cytosol)
   Genes: ABAYE_RS05690 or ABAYE_RS09695

7. Nucleoside-diphosphate kinase (ATP dIDP), EC 2.7.4.6
   ATP C10H12N5O13P3 + DIDP; 2'-deoxyinosine-5'-diphosphate(3-) <=> ADP C10H12N5O10P2 + DITP(4-)  (cytosol)
   Genes: ABAYE_RS16260

8. Nucleoside triphosphate pyrophosphorylase (ditp), EC 3.6.1.66, 3.6.1.-
   DITP(4-) + H2O => DIMP C10H12N4O7P + H+ + Diphosphate  (cytosol)
   Genes: ABAYE_RS15855

9. GTP diphosphokinase, EC 2.7.6.5
   ATP C10H12N5O13P3 + GTP C10H12N5O14P3 => AMP C10H12N5O7P + Guanosine 3'-diphosphate 5'-triphosphate + H+  (cytosol)
   Genes: ABAYE_RS15865

10. Guanosine-3',5'-bis(diphosphate) 3'-diphosphatase, EC 3.1.7.2
   H2O + Guanosine 3',5'-bis(diphosphate) <=> GDP C10H12N5O11P2 + Diphosphate  (cytosol)
   Genes: ABAYE_RS02080

11. Deoxyadenylate kinase, EC 2.7.4.11, 2.7.4.13, 2.7.4.3
   ATP C10H12N5O13P3 + DAMP C10H12N5O6P <=> ADP C10H12N5O10P2 + DADP C10H12N5O9P2  (cytosol)
   Genes: ABAYE_RS13825

12. Guanylate kinase  GMPdATP, EC 2.7.4.8
   DATP C10H12N5O12P3 + GMP C10H12N5O8P <=> DADP C10H12N5O9P2 + GDP C10H12N5O11P2  (cytosol)
   Genes: ABAYE_RS02090

13. Nucleoside-diphosphate kinase (ATP:dADP), EC 2.7.4.6
   ATP C10H12N5O13P3 + DADP C10H12N5O9P2 <=> ADP C10H12N5O10P2 + DATP C10H12N5O12P3  (cytosol)
   Genes: ABAYE_RS16260

14. Adenylate kinase, EC 2.7.4.3
   AMP C10H12N5O7P + ATP C10H12N5O13P3 <=> 2 ADP C10H12N5O10P2  (cytosol)
   Genes: ABAYE_RS13825

15. ADPribose diphosphatase, EC 3.6.1.13
   ADPribose C15H21N5O14P2 + H2O => AMP C10H12N5O7P + 2 H+ + Alpha-D-Ribose 5-phosphate  (cytosol)
   Genes: ABAYE_RS17510

16. Phosphoribosylpyrophosphate synthetase, EC 2.7.6.1
   ATP C10H12N5O13P3 + Alpha-D-Ribose 5-phosphate <=> AMP C10H12N5O7P + H+ + 5-Phospho-alpha-D-ribose 1-diphosphate  (cytosol)
   Genes: ABAYE_RS09245 or ABAYE_RS14860

17. Hypoxanthine phosphoribosyltransferase (Hypoxanthine), EC 2.4.2.8
   Hypoxanthine + 5-Phospho-alpha-D-ribose 1-diphosphate => IMP + Diphosphate  (cytosol)
   Genes: ABAYE_RS19265

18. Xanthine phosphoribosyltransferase, EC 2.4.2.8, 2.4.2.22
   5-Phospho-alpha-D-ribose 1-diphosphate + Xanthine => Diphosphate + Xanthosine 5'-phosphate  (cytosol)
   Genes: ABAYE_RS19265

19. 5'-nucleotidase (XMP), EC 3.1.3.5
   H2O + Xanthosine 5'-phosphate => Phosphate + Xanthosine  (cytosol)
   Genes: ABAYE_RS05690 or ABAYE_RS09695

20. Adenine phosphoribosyltransferase, EC 2.4.2.8, 2.4.2.7
   Adenine + 5-Phospho-alpha-D-ribose 1-diphosphate <=> AMP C10H12N5O7P + Diphosphate  (cytosol)
   Genes: ABAYE_RS19265

21. Ap4A hydrolase, EC 3.6.1.41
   P1,P4-Bis(5'-adenosyl) tetraphosphate + H2O => 2 ADP C10H12N5O10P2 + 2 H+  (cytosol)
   Genes: ABAYE_RS03000

22. Ribonucleoside-diphosphate reductase (GDP), EC 1.17.4.1
   GDP C10H12N5O11P2 + Reduced thioredoxin => DGDP C10H12N5O10P2 + H2O + Oxidized thioredoxin  (cytosol)
   Genes: ABAYE_RS15285 and ABAYE_RS15295

23. Deoxyguanylate kinase (dGMP:ATP), EC 2.7.4.13, 2.7.4.12, 2.7.4.8
   ATP C10H12N5O13P3 + DGMP C10H12N5O7P <=> ADP C10H12N5O10P2 + DGDP C10H12N5O10P2  (cytosol)
   Genes: ABAYE_RS02090

24. Nucleoside-diphosphate kinase (ATP:dGDP), EC 2.7.4.6
   ATP C10H12N5O13P3 + DGDP C10H12N5O10P2 <=> ADP C10H12N5O10P2 + DGTP C10H12N5O13P3  (cytosol)
   Genes: ABAYE_RS16260

25. Nucleoside triphosphate tripolyhydrolase, EC 3.1.5.1
   DGTP C10H12N5O13P3 + H2O => Deoxyguanosine + Inorganic triphosphate  (cytosol)
   Genes: ABAYE_RS05060

26. 5'-nucleotidase (dGMP), EC 3.1.3.5, 3.1.3.89
   DGMP C10H12N5O7P + H2O <=> Deoxyguanosine + Phosphate  (cytosol)
   Genes: ABAYE_RS05690 or ABAYE_RS09695

27. Nucleoside triphosphate pyrophosphorylase (dgtp), EC 3.6.1.-, 3.6.1.19, 3.6.1.9
   DGTP C10H12N5O13P3 + H2O => DGMP C10H12N5O7P + H+ + Diphosphate  (cytosol)
   Genes: ABAYE_RS15855

28. Ribonucleoside-diphosphate reductase (ADP), EC 1.17.4.1
   ADP C10H12N5O10P2 + Reduced thioredoxin => DADP C10H12N5O9P2 + H2O + Oxidized thioredoxin  (cytosol)
   Genes: ABAYE_RS15285 and ABAYE_RS15295

29. Polyphosphate phosphohydrolase
   Guanosine 3,5-bis(diphosphate) + H+ + Phosphate => Guanosine 3'-diphosphate 5'-triphosphate + H2O  (cytosol)
   Genes: ABAYE_RS15730

30. Hypoxanthine dehydrogenase, EC 1.17.1.4
   H2O + Hypoxanthine + NAD+ <=> H+ + NADH + Xanthine  (cytosol)
   Genes: ABAYE_RS06010 and ABAYE_RS06015

31. Xanthine dehydrogenase, EC 1.17.1.4
   H2O + NAD+ + Xanthine <=> H+ + NADH + Urate C5H4N4O3  (cytosol)
   Genes: ABAYE_RS06010 and ABAYE_RS06015

32. Guanine deaminase, EC 3.5.4.3
   Guanine + H2O + H+ <=> Ammonium + Xanthine  (cytosol)
   Genes: ABAYE_RS12080 or ABAYE_RS19255

33. Nucleoside triphosphate pyrophosphorylase (gtp), EC 3.6.1.8, 3.6.1.-, 3.6.1.9
   GTP C10H12N5O14P3 + H2O => GMP C10H12N5O8P + H+ + Diphosphate  (cytosol)
   Genes: ABAYE_RS15855

34. 5'-nucleotidase (GMP), EC 3.1.3.5
   GMP C10H12N5O8P + H2O => Guanosine + Phosphate  (cytosol)
   Genes: ABAYE_RS05690 or ABAYE_RS09695

35. Nucleoside triphosphate pyrophosphorylase (xtp), EC 3.6.1.66, 3.6.1.-
   H2O + XTP => H+ + Diphosphate + Xanthosine 5'-phosphate  (cytosol)
   Genes: ABAYE_RS15855

36. Phosphoribosylaminoimidazole carboxylase, EC 4.1.1.21
   5-amino-1-(5-phospho-D-ribosyl)imidazole + CO2 <=> 5-amino-1-(5-phospho-D-ribosyl)imidazole-4-carboxylate + H+  (cytosol)
   Genes: ABAYE_RS05590

37. ATPB
   ATP C10H12N5O13P3 => ADP C10H12N5O10P2 + Phosphate  (cytosol)
   Genes: ABAYE_RS16400

38. ATAH_1
   Allantoate + H2O + H+ <=> (-)-Ureidoglycolate + Urea CH4N2O  (cytosol)
   Genes: ABAYE_RS11590 or ABAYE_RS11835

39. Ureidoglycolate hydrolase, EC 3.5.3.19, 3.5.1.116
   H2O + 2 H+ + (-)-Ureidoglycolate => CO2 + Glyoxylate + 2 Ammonium  (cytosol)
   Genes: ABAYE_RS01170

40. 5'-nucleotidase (dAMP), EC 3.1.3.5, 3.1.3.89
   DAMP C10H12N5O6P + H2O <=> Deoxyadenosine + Phosphate  (cytosol)
   Genes: ABAYE_RS05690 or ABAYE_RS09695

41. Deoxyadenosine deaminase, EC 3.5.4.4
   Deoxyadenosine + H2O + H+ <=> Deoxyinosine + Ammonium  (cytosol)
   Genes: ABAYE_RS13035 or ABAYE_RS15440

Subsystem: Purine metabolism